Nitrogen metabolism in Rickettsia helvetica
Subsystem of Lesiczka2024 - Genome-scale metabolic model of Rickettsia helvetica (BioModels MODEL2404170002), a genome-scale metabolic model of Rickettsia helvetica. It holds 4 reactions and 2 genes.
The model assigns no subsystems; reactions are grouped by the KEGG pathway of their KEGG reaction, so a group may be only a fragment of its pathway.

1. HCO3 equilibration reaction, EC 4.2.1.1
   CO2 + H2O <=> H+ + Bicarbonate  (cytosol)
   Genes: none (spontaneous)

2. Glutamate dehydrogenase  NAD, EC 1.4.1.2, 1.4.1.3, 1.4.1.4
   L-Glutamate + H2O + NAD+ <=> 2-Oxoglutarate + H+ + NADH + Ammonium  (cytosol)
   Genes: Ir9_Rh_00288

3. Glutamate synthase  NADH2, EC 1.4.1.14
   2-Oxoglutarate + L-Glutamine + H+ + NADH => 2 L-Glutamate + NAD+  (cytosol)
   Genes: Ir9_Rh_00521

4. Glutamate synthase (NADPH), EC 1.4.1.13
   2-Oxoglutarate + L-Glutamine + H+ + NADPH => 2 L-Glutamate + NADP+  (cytosol)
   Genes: Ir9_Rh_00521